Operon: yhcE to yhcI operon
Species: Bacillus subtilis 168
Database: SubtiWiki

Genes in order:
1. yhcE (BSU_09050): ABC transporter (membrane protein)
2. yhcF (BSU_09060): transcriptional regulator (GntR family)
3. yhcG (BSU_09070): ABC transporter (ATP-binding protein)
4. yhcH (BSU_09080): ABC transporter (ATP-binding protein)
5. yhcI (BSU_09090): ABC transporter (membrane protein)
